Regulog: TrpR - Moraxellaceae
Species: Moraxellaceae
Database: RegPrecise 3
Biological process: Tryptophan biosynthesis
Effector: Tryptophan
Regulator family: TrpR
Regulator type: Transcription factor
Regulation mode: repressor
Genomes: Psychrobacter arcticum 273-4 (3 genes); Psychrobacter sp. PRwf-1 (4 genes)
Most common sites: TGTACTACTGTACTAGAATA, CGTATCAGTGTACTAGAACA

Regulated gene orthologs, most conserved first:
- trpR (Trp operon repressor): 2 of 2 genomes (Psyc_1666, PsycPRwf_1155)
- trpE (Anthranilate synthase, aminase component (EC 4.1.3.27)): 2 of 2 genomes (Psyc_1667, PsycPRwf_1154)
- trpG (Anthranilate synthase, amidotransferase component (EC 4.1.3.27)): 2 of 2 genomes (Psyc_1668, PsycPRwf_1153)
- trpB (Tryptophan synthase beta chain like (EC 4.2.1.20)): 1 of 2 genomes (PsycPRwf_1460)
